SLC35B4
Organism: Homo sapiens
Identifier: Q969S0
Protein name: Nucleotide sugar transporter SLC35B4

Regulation collected from pathway and interaction resources:
1. AR (Androgen receptor) regulates transcription of SLC35B4 [HTRIdb; PMID 20610535]
2. Binding partners, no direction known: CREB3L1 [HuRI, IntAct; PMID 25416956, 32296183]

Intercellular roles and location: intracellular, receptor, transmembrane